# ATL802
Type: synthetic organic

Targets:
- A1 receptor [Adora1] (antagonist, selective; pKi 5.0; mouse; PMID 10737749)
- A1 receptor [ADORA1] (antagonist, selective; pKi 6.4; human; PMID 10737749)
- A2A receptor [Adora2a] (antagonist, selective; pKi 5.1; mouse; PMID 10737749)
- A2A receptor [ADORA2A] (antagonist, selective; pKi 6.2; human; PMID 10737749)
- A2B receptor [Adora2b] (antagonist, selective; pKi 8.1; mouse; PMID 10737749)
- A2B receptor [ADORA2B] (antagonist, selective; pKi 8.6; human; PMID 10737749)
- A3 receptor [Adora3] (antagonist, selective; pKi 5.0; mouse; PMID 10737749)
- A3 receptor [ADORA3] (antagonist, selective; pKi 6.0; human; PMID 10737749)